The connection between lymphangiogenic signalling and prostaglandin biology: A missing link in the metastatic pathway
The connection between lymphangiogenic signalling and prostaglandin biology: A missing link in the metastatic pathway. Tara Karnezis, et al. Oncotarget. 2012 Aug;3(8):890-903. PMC3478465, F1

Prostaglandins are synthesized from Arachidonic acid and this is catalyzed by the enzymes cyclooxygenase-1 (COX-1) and COX-2. The intermediate PGH2 gives rise to PGD2, PGE2, PGF2, PGI2 and TXA2 via specific terminal synthases. PGE2 is the form of prostaglandin that is associated with inflammation, tumor growth and angiogenesis. PGE2 is degraded by the enzyme, 15-hydroxyprostaglandin dehydrogenase (pgdh). Tumors and their associated stroma secrete a number of angiogenic and lymphangiogenic growth factors that act on blood and lymphatic vessels to promote cancer. Members of the VEGF family of growth factors, VEGF-C and VEGF-D, are secreted by tumors and act on small lymphatic vessels in and around the primary tumor, as well as on larger collecting lymphatic vessels which carry metastatic tumor cells from the primary tumor to regional lymph nodes. VEGF-D has been shown to cause dilation of collecting lymphatic vessels via down-regulation of the pgdh gene leading to increased metastasis. This results in reduced PGE2 degradation causing dilation of collecting lymphatic vessels expressing appropriate PGE2 receptors. VEGF-C has been reported to induce expression of COX-2 and vice versa. Therapeutically, this can be inhibited by antagonists of the COX pathway, which can reduce the amount of PGE2 being synthesized. Members of the NSAID family, such as Aspirin, can antagonize COX-mediated production of PGE2.
